Organism: Homo sapiens

Steps (the source gives no order):

Reaction 1: FITM2 binds TAGs
Lipid droplets (LDs) are cytosolic structures found in all eukaryotes, comprising a monolayer of phospholipids surrounding a core of uncharged lipids such as triglyceride (TAG) and sterol esters. They play an important role in both cellular physiology and disease. LD formation involves the partitioning of neutral lipids from their site of synthesis at the endoplasmic reticulum (ER) to the cytosol. The fat storage-inducing transmembrane protein 2 (FITM2) belongs to an evolutionarily-conserved gene family which mediates LD formation (Kadereit et al. 2008, Gross et al. 2011). FITM2 is an ER membrane associated protein that mediates binding (annotated here) and partitioning of TAGs into LDs (Gross et al. 2011, Miranda et al. 2014). FITM2 is expressed primarily in adipose tissue whereas its paralog FITM2 is expressed primarily in skeletal muscle, suggesting these proteins may have distinct functions (Gross et al. 2011).
Inputs: TAG [cytosol] + FITM2 [endoplasmic reticulum membrane]
Outputs: FITM2:TAGs [endoplasmic reticulum membrane]
Catalysed by: FITM2 [endoplasmic reticulum membrane], endoplasmic reticulum-lipid droplet tether activity
Where:
  TAG = triglyceride
  FITM2:TAGs = complex of TAG, FITM2
PMID: 18160536, 22106267, 24519944

Reaction 2: HSD17B13 binds lipid droplets
The short-chain dehydrogenases/reductases (SDR) family is a large family of NAD- or NADP-dependent oxidoreductase enzymes. 17-beta-hydroxysteroid dehydrogenase 13 (HSD17B13) is a recently-discovered member of this family whose physiological function is unknown (Liu et al. 2007). It has, however, been found to associate with lipid droplets and is significantly upregulated in patients with nonalcoholic fatty liver disease (NAFLD) which is characterised by an accumulation of lipid droplets in the liver. In a murine model of fatty liver and diabetes, mice with fatty livers show upregulated expression of HSD17B13, suggesting a pathogenic role for HSD17B13 in NAFLD development (Su et al. 2014). Its role in lipid droplet function under normal physiological conditions is unknown.
Inputs: HSD17B13 [cytosol] + lipid droplet [lipid droplet]
Outputs: HSD17B13:lipid droplet [lipid droplet]
Catalysed by: HSD17B13 [cytosol], lipid transfer activity
Where:
  lipid droplet = complex of 100 CHEST, 100 TAG, 100 PL
  CHEST = cholesteryl ester
  PL = phospholipid
  HSD17B13:lipid droplet = complex of HSD17B13, lipid droplet
PMID: 17311113, 25028495

Reaction 3: CIDEA:CIDEC binds lipid droplets
Humans possess three cell death-inducing DFFA-like effector (CIDE) proteins, CIDEA, CIDEB and CIDEC. Initially, their function was determined to be the promotion of apoptosis but they are also known to play a role in energy metabolism. CIDEA and C bind to lipid droplets and regulate their enlargement, thereby restricting lipolysis and favouring storage (by promoting net neutral lipid transfer from smaller to larger lipid droplets) (for review see Gao & Goodman 2015). CIDEA is bound to CIDEC to form a heterodimer, both subunits of which are required for the adaptor activity annotated here (Liu et al. 2009). CIDEB has not been determined to bind lipid droplets.
Inputs: CIDEA:CIDEC [cytosol] + lipid droplet [lipid droplet]
Outputs: CIDEA:CIDEC:lipid droplet [lipid droplet]
Catalysed by: CIDEA:CIDEC [cytosol], lipid transfer activity
Where:
  CIDEA:CIDEC = complex of CIDEC, CIDEA
  CIDEA:CIDEC:lipid droplet = complex of CIDEA:CIDEC, lipid droplet
PMID: 19843876, 26322308

Reaction 4: FITM1 binds TAGs
Lipid droplets (LDs) are cytosolic structures found in all eukaryotes, comprising a monolayer of phospholipids surrounding a core of uncharged lipids such as triglyceride (TAG) and sterol esters. They play an important role in both cellular physiology and disease. LD formation involves the partitioning of neutral lipids from their site of synthesis at the endoplasmic reticulum (ER) to the cytosol. The fat storage-inducing transmembrane proteins 1 (FITM1) belong to an evolutionarily-conserved gene family which mediates LD formation (Kadereit et al. 2008, Gross et al. 2011). FITM1 is an ER membrane associated protein that mediates binding (annotated here) and partitioning of TAGs into LDs (Gross et al. 2011, Miranda et al. 2014). FITM1 is expressed primarily in skeletal muscle whereas its paralog FITM2 is expressed primarily in adipose tissue, suggesting these proteins may have distinct functions (Gross et al. 2011).
Inputs: TAG [cytosol] + FITM1 [endoplasmic reticulum membrane]
Outputs: FITM1:TAGs [endoplasmic reticulum membrane]
Catalysed by: FITM1 [endoplasmic reticulum membrane], endoplasmic reticulum-lipid droplet tether activity
Where:
  FITM1:TAGs = complex of FITM1, TAG
PMID: 18160536, 22106267, 24519944

Reaction 5: HILPDA binds lipid droplets
Hypoxia-inducible lipid droplet-associated protein (HILPDA aka HIG2) was first described as a novel gene inducible by hypoxia and glucose deprivation, but its function and mechanisms of regulation remain unknown. HILPDA is a novel lipid droplet (LD) protein and stimulates intracellular lipid accumulation, which may play an important functional role in diseases associated with pathological lipid accumulation (Gimm et al. 2010, Carr & Ahima 2016).
Inputs: HILPDA [cytosol] + lipid droplet [lipid droplet]
Outputs: HILPDA:lipid droplet [lipid droplet]
Catalysed by: HILPDA [cytosol], lipid transfer activity
Where:
  HILPDA:lipid droplet = complex of HILPDA, lipid droplet
PMID: 26515554, 20624928

Participating genes (6): CIDEA, CIDEC, FITM1, FITM2, HILPDA, HSD17B13

These steps make up the pathway: Lipid particle organization
Reactome R-HSA-8964572; GO: lipid droplet organization (GO:0034389)

Parent pathway: Metabolism of lipids

Lipid droplets (LDs) are cytosolic structures found in cells of all eukaryotes, comprising a monolayer of phospholipids surrounding a core of uncharged lipids such as triglyceride (TAG) and sterol esters. CIDEA, CIDEB and CIDEC were first studied for their roles in promotion of apoptosis but they are also known to play a role in energy metabolism (Chen et al. 2020). CIDEA and C bind to lipid droplets and regulate their enlargement, thereby restricting lipolysis and favouring storage (by promoting net neutral lipid transfer from smaller to larger lipid droplets) (Gao & Goodman 2015). LD formation involves the partitioning of neutral lipids from their site of synthesis at the endoplasmic reticulum (ER) to the cytosol. The fat storage-inducing transmembrane proteins 1 and 2 (FITM1 and FITM2), associated with the ER membrane, mediate binding and partitioning of TAGs into LDs. The short-chain dehydrogenases/reductases (SDR) family is a large family of NAD- or NADP-dependent oxidoreductase enzymes. 17-beta-hydroxysteroid dehydrogenase 13 (HSD17B13) is a recently-discovered enzyme of unknown physiological function that is associated with lipid droplets and significantly upregulated in patients with nonalcoholic fatty liver disease. Hypoxia-inducible lipid droplet-associated protein (HILPDA) is a lipid droplet protein and stimulates intracellular lipid accumulation.
PMID: 26322308, 31746121